MNXR137262: Uroporphyrinogen decarboxylase

Reaction: 4 CO2 + coproporphyrinogen = uroporphyrinogen III
Not balanced or not checked.

The same reaction in each source database:
- ModelSEED rxn12987 (Uroporphyrinogen decarboxylase; HEM12): 8 H+ + UroporphyrinogenIII = 4 CO2 + Coproporphyrinogen
